Organism: Saccharomyces cerevisiae S288C
Source: CYC2008 curated catalogue

Subunits:
ATG20
SNX4
SNX41

Method: Affinity Capture-Western
References: PMID 12554655

Complex: Atg20p/Snx4p/Snx41p complex